Pathway figure: Shown is a hypothetical example of a GPCR that is able to mediate three physiological responses via the coupling to three distinct signalling pathways
Paper: Employing novel animal models in the design of clinically efficacious GPCR ligands. Sophie J Bradley, et al. Curr Opin Cell Biol. 2014 Apr;27(100):117-125. PMC3989050, Figure 1
Possible Homo sapiens genes, matched automatically to the figure's text: GNAQ, GNA15, GNA13, GNA11, SAG, GNA14, GNA12

Caption: Shown is a hypothetical example of a GPCR that is able to mediate three physiological responses via the coupling to three distinct signalling pathways. In the first example, ligand A is able to activate all three pathways with the same coupling efficiency as that seen for the natural ligand. In this case, ligand A shows no stimulus bias. In the second example, ligand B induces a receptor state that couples preferentially to Gq/11-protein, which drives calcium mobilisation and subsequent smooth muscle contraction. This ligand shows Gq/11-protein bias. In the final example, ligand C drives signalling primarily via the pERK pathway, which leads to cell growth. From a therapeutic perspective, it might be clinically beneficial to activate the Gq/11-protein pathway, whereas targeting the other two pathways might lead to toxicity or adverse drug affects. If this were the case, then a Gq/11-protein biased ligand (i.e. ligand B) might represent the desired pharmacological properties of a drug to deliver maximal clinical efficacy with lowest toxicity.
